selenide (Homo sapiens): relations recorded in Recon X
Pathway Commons derived these pairs by rule from the database's reactions. Any PMIDs belong to those reactions, and may not test the pair.

selenide is produced from 1,4-dithiothreitol [PMID 10692412]; pyridoxine 5'-phosphate(2-) [PMID 1483038]; selenocysteine [PMID 1483038, 10692412].
selenide is used to produce adenosine 5'-monophosphate [PMID 6461656, 8811175]; selenophosphate [PMID 6461656, 8811175].